Caption: Possible mechanisms of action of ketamine. Mechanistically, acute blockade of NMDA receptors by ketamine causes an activation of AMPA receptors, which then modulates downstream signaling systems in the limbic system to mediate antidepressant effects. The downstream actions of AMPA receptors activation leads to increase in brain-derived neurotrophic factor (BDNF) levels and activation of its receptor tropomyosin receptor kinase B (TrkB). In addition, AMPA receptors stimulate mammalian target of rapamycin (mTOR) pathway, deactivation of glycogen synthase kinase 3 (GSK-3), and inhibition of the eukaryotic elongation factor 2 (eEF2) kinase phosphorylation.
Paper: Advances in novel molecular targets for antidepressants. Qingzhong Wang, et al. Prog Neuropsychopharmacol Biol Psychiatry. ;104:110041-110041. PMC7484229, F1
Pathway figure: Advances in novel molecular targets for antidepressants
